Organism: Homo sapiens
Category: Metabolite Pathway / Metabolic

## Proteins
Solute carrier organic anion transporter family member 1B1 (SLCO1B1, Q9Y6L6)

## Compounds and other labels in the diagram
Gadoversetamide; Liver; Methylscopolamine

## Summary
Gadoversetamide is a drug that is not metabolized by the human body as determined by current research and biotransformer analysis. Gadoversetamide passes through the liver and is then excreted from the body mainly through the kidney.

## References
PMID 29126136, PMID 10358072, PMID 10601278, PMID 10644574

Pathway: Methylscopolamine Drug Metabolism Pathway (SMP0145444)